Mycophenolic Acid
Canis lupus familiaris, Comparative Toxicogenomics Database, MeSH D009173

Effects on cell and tissue processes:
- [Mycophenolic Acid results in increased negative regulation of oxidoreductase activity] which results in decreased IMP dehydrogenase activity, in Madin Darby Canine Kidney Cells (PMID 15728892)
- Mycophenolic Acid results in increased negative regulation of oxidoreductase activity, in Madin Darby Canine Kidney Cells (PMID 15728892)
